MNXR114152: CMP:phosphate (5-phospho-alpha-D-ribosyl)transferase

Reaction: CMP (MNXM1103302) + phosphate (MNXM9) = alpha-D-ribose 1,5-bisphosphate (MNXM740983) + cytosine (MNXM761)
Mass and charge balanced.
EC numbers: 2.4.2.57 (AMP phosphorylase)

The same reaction in each source database:
- KEGG R10837 (CMP:phosphate (5-phospho-alpha-D-ribosyl)transferase): CMP + Orthophosphate <=> Cytosine + D-Ribose 1,5-bisphosphate
- MetaCyc RXN-14699: CMP + phosphate => cytosine + alpha-D-ribose 1,5-bisphosphate
- Rhea 36987: CMP + phosphate = cytosine + alpha-D-ribose 1,5-bisphosphate
- ModelSEED rxn40917: Phosphate + CMP = Cytosine + Ribose 1,5-bisphosphate
